NFE2L2 regulating TCA cycle genes

Organism: Homo sapiens
Source: Reactome R-HSA-9818025

Sub-pathway representing TCA cycle genes regulated by NFE2L2. NFE2L2 has a role in directing cellular metabolic processes in normal and cancer cells. By regulating the TCA-specific genes, it controls the progression of the TCA cycle in stress and disease conditions (DeBlasi et al, 2020; Okazaki et al, 2020)
Evidence (PubMed): 33080927, 32112372

Part of: Nuclear events mediated by NFE2L2

Steps in order:

(1) NFE2L2 binds the ME1 gene
Equation: ME1 gene + p-NFE2L2 => ME1 gene:p-NFE2L2
Location: nucleoplasm
ME1 encodes the cytosolic NADP-dependent malic enzyme, which converts malate to pyruvate, generating NADPH. Through the generation of NADPH, ME1 contributes to the redox balance of the cell as well as playing a key role in lipid and cholesterol biosynthesis. ME1 links the citric acid cycle and glycolysis through the interconversion of pyruvate and malate and also play a role in the Warburg effect (reviewed in Simmen et al, 2020).
ME1 has been shown to be a NFE2L2-responsive gene (Thimmulappa et al, 2002; Wu et al, 2011) and NFE2L2 binds directly to the anti-oxidant response element (ARE) in the ME1 promoter as assessed by ChIP-seq (Mitsuishi et al, 2012; reviewed in Baird and Yamamoto, 2020; Smolkova et al, 2020; Ge et al, 2020)
Where:
  p-NFE2L2 = any of p-S,T-NFE2L2, p-S40-NFE2L2
  p-S,T-NFE2L2: with O-phospho-L-serine, O-phospho-L-threonine
  p-S40-NFE2L2: with O-phospho-L-serine at 40
  ME1 gene:p-NFE2L2 = complex of ME1 gene, p-NFE2L2
Evidence (PubMed): 12234984, 31989830, 21775727, 32582032, 32284348, 33064660, 22789539
Follows, from another pathway: NRF2 translocates into nucleus (in KEAP1-NFE2L2 pathway)
Followed by: step 2

(2) NFE2L2-dependent ME1 gene expression
Equation: ME1 gene [nucleoplasm] => ME1 tetramer [cytosol]
Activators (+): ME1 gene:p-NFE2L2 [nucleoplasm] (active unit: p-NFE2L2)
ME1 encodes malic enzyme 1, the cytosolic protein that catalyzes the decarboxylation of malate to pyruvate, generating NADPH. ME1 is a key enzyme in the redox balance of the cell, contributes to fatty acid, cholesterol and lipid biosynthesis through the production of NADPH and regulates the flow of carbon through various carbon metabolic pathways inlcuding glycolysis, the citric acid cycle and the aerobic glycolysis of pyruvate to lactate that is characteristic of the Warburg effect (reviewed in Simmen et al, 2020).
The ME1 gene has been shown to be a direct target of the NFE2L2 pathway, a key regulator of the anti-oxidant response pathway (Mitsuishi et al, 2012; reviewed in Baird and Yamamoto, 2020).
Where:
  ME1 tetramer = complex of 2 ME1 dimer
  ME1 dimer = complex of 2 ME1:Mg2+/Mn2+
  ME1:Mg2+/Mn2+ = complex of ME1, Mg2+/Mn2+
  Mg2+/Mn2+ = any of Mg2+, Mn2+
Evidence (PubMed): 32284348, 33064660, 22789539
Leads on, in another pathway, to: ME1 tetramerizes (in Regulation of pyruvate metabolism)

(3) NFE2L2 binds the IDH1 gene
Equation: IDH1 gene + p-NFE2L2 => IDH1 gene:p-NFE2L2
Location: nucleoplasm
IDH1 encodes the cytosolic NADP-dependent isocitrate dehydrogenase, which catalyzes the reversible conversion of isocitrate to 2-oxoglutarate, generating NADPH (reviewed in Mondesir et al, 2016). Through its role in generating NADPH as well as carbon intermediates of the citric acid cycle, IDH1 contributes to the maintenance of cellular redox balance and flux through metabolic pathways, including during oncogenesis (reviewed in Mondesir et al, 2016; Chang et al, 2019). IDH1 has been shown to be a direct target of NFE2L2, a key regulator of the antioxidant response pathway. NFE2L2 binds to the anti-oxidant response element (ARE) in the IDH1 promoter as assessed by ChIP-seq to promote NFE2L2-dependent expression (Mitsuishi et al, 2012; Thimmulappa et al, 2002; Wu et al, 2011; reviewed in Baird and Yamamoto, 2020; Hayes et al, 2020).
Where:
  IDH1 gene:p-NFE2L2 = complex of IDH1 gene, p-NFE2L2
Evidence (PubMed): 12234984, 32649885, 21775727, 32284348, 31221981, 27621679, 22789539
Follows, from another pathway: NRF2 translocates into nucleus (in KEAP1-NFE2L2 pathway)
Followed by: step 4

(4) NFE2L2-dependent IDH1 gene expression
Equation: IDH1 gene [nucleoplasm] => IDH1 dimer [cytosol]
Activators (+): IDH1 gene:p-NFE2L2 [nucleoplasm] (active unit: p-NFE2L2)
The IDH1 gene encodes the cytosolic NADP-dependent isocitrate dehydrogenase, which catalyzes the reversible conversion of isocitrate to 2-oxoglutarate, generating NADPH. IDH1 is thus a key player in maintaining the redox and metabolic balance in the cell and has been shown to be dysregulated in many cancers (reviewed in Mondesir et al, 2016; Chang et al, 2019). IDH1 expression is regulated downstream of the KEAP1-NFE2L2 pathway and has been shown to be a direct target of NFE2L2 (Mitsuishi et al, 2012; reviewed in Baird and Yamamoto, 2020; Hayes et al, 2020).
Where:
  IDH1 dimer = complex of 2 IDH1
Evidence (PubMed): 32649885, 32284348, 31221981, 27621679, 22789539

Participating genes (3): IDH1, ME1, NFE2L2